# ACTN4-ESR1 complex

Organism: Homo sapiens
Source: CORUM
Cell line: HEK293 cells
Purification: coimmunoprecipitation; gst pull down; chromatin immunoprecipitation assay
Reference: PMID 21078666

Interaction between estrogen receptor alpha (ESR1) and ACTN is enhanced by estradiol (E2).

Subunits (2):
- ACTN4 (actinin alpha 4): Alpha-actinin-4
- ESR1 (estrogen receptor 1): Estrogen receptor

Functions: nucleus; positive regulation of DNA-templated transcription; cellular response to estrogen stimulus
Drugs: Using luciferase reporter gene experiments in MCF-7 cells, it was shown that estradiol increased the ERE (estrogen response element)-luciferase reporter activity of the ACTN4-ESR1 complex in a hormone (E2) and dosage-dependent manner (PMID: 21078666).
